Proposed model for the signaling pathway of PLCG1 activation mediating calcium-induced human keratinocyte differentiation
Calcium-induced Human Keratinocyte Differentiation Requires src- and fyn-mediated Phosphatidylinositol 3-Kinase–dependent Activation of Phospholipase C-γ1. Zhongjian Xie, et al. Mol Biol Cell. 2005 Jul;16(7):3236-3246. PMC1165407, F11

Proposed model for the signaling pathway of PLC-γ1 activation mediating calcium-induced human keratinocyte differentiation. Calcium (Ca2+) binding to the calcium receptor (CaR) () stimulates src and fyn, which activate PI3K via phosphorylation of p85α leading to PIP3 accumulation. PIP3 and then stimulates PLC-γ1 activity, which increases IP3 production. Intracellular calcium ([Ca2+]i) release from endoplasmic reticulum (ER) and Golgi stores mediated by IP3 binding to the IP3 receptor (IP3R) triggers human keratinocyte differentiation.
